IMP biosynthesis via de novo pathway in Pyrobaculum calidifontis (strain DSM 21063 / JCM 11548 / VA1)

Class: Purine metabolism

Sub-pathway: 5-amino-1-(5-phospho-D-ribosyl)imidazole from N(2)-formyl-N(1)-(5-phospho-D-ribosyl)glycinamide
Step 1 of 2: Phosphoribosylformylglycinamidine synthase subunit PurL, gene purL (Pcal_1885), UniProt A3MXD4, EC 6.3.5.3
  N(2)-formyl-N(1)-(5-phospho-beta-D-ribosyl)glycinamide + L-glutamine + ATP + H2O = 2-formamido-N(1)-(5-O-phospho-beta-D-ribosyl)acetamidine + L-glutamate + ADP + phosphate + H(+) [RHEA:17129]
  Location: Cytoplasm
  Function: Part of the phosphoribosylformylglycinamidine synthase complex involved in the purines biosynthetic pathway. Catalyzes the ATP-dependent conversion of formylglycinamide ribonucleotide (FGAR) and glutamine to yield formylglycinamidine ribonucleotide (FGAM) and glutamate. The FGAM synthase complex is composed of three subunits. PurQ produces an ammonia molecule by converting glutamine to glutamate. PurL transfers the ammonia molecule to FGAR to form FGAM in an ATP-dependent manner. PurS interacts with PurQ and PurL and is thought to assist in the transfer of the ammonia molecule from PurQ to PurL.
  Evidence for the pathway: by sequence model

Sub-pathway: 5-amino-1-(5-phospho-D-ribosyl)imidazole-4-carboxamide from 5-amino-1-(5-phospho-D-ribosyl)imidazole-4-carboxylate
Step 1 of 2: Phosphoribosylaminoimidazole-succinocarboxamide synthase, gene purC (Pcal_1895), UniProt A3MXE4, EC 6.3.2.6
  5-amino-1-(5-phospho-D-ribosyl)imidazole-4-carboxylate + L-aspartate + ATP = (2S)-2-[5-amino-1-(5-phospho-beta-D-ribosyl)imidazole-4-carboxamido]succinate + ADP + phosphate + 2 H(+) [RHEA:22628]
  Evidence for the pathway: by sequence model

Sub-pathway: 5-formamido-1-(5-phospho-D-ribosyl)imidazole-4-carboxamide from 5-amino-1-(5-phospho-D-ribosyl)imidazole-4-carboxamide (formate route)
Step 1 of 1: 5-formaminoimidazole-4-carboxamide-1-(beta)-D-ribofuranosyl 5'-monophosphate synthetase, gene purP (Pcal_0449), UniProt A3MTB5, EC 6.3.4.23
  5-amino-1-(5-phospho-beta-D-ribosyl)imidazole-4-carboxamide + formate + ATP = 5-formamido-1-(5-phospho-D-ribosyl)imidazole-4-carboxamide + ADP + phosphate [RHEA:24836]
  Cofactors: Mg(2+), Mn(2+)
  Function: Catalyzes the ATP- and formate-dependent formylation of 5-aminoimidazole-4-carboxamide-1-beta-d-ribofuranosyl 5'-monophosphate (AICAR) to 5-formaminoimidazole-4-carboxamide-1-beta-d-ribofuranosyl 5'-monophosphate (FAICAR) in the absence of folates.
  Evidence for the pathway: by sequence model
